U 0126
Clarias batrachus, Comparative Toxicogenomics Database, MeSH C113580

Interactions in context:
- U 0126 inhibits the reaction [Arsenic results in increased expression of CAPN2 protein] (PMID 21798276)
- U 0126 inhibits the reaction [Arsenic results in increased activity of CASP3 protein] (PMID 21798276)
- U 0126 inhibits the reaction [Arsenic affects the localization of MAPK1 protein] (PMID 21798276)
- U 0126 inhibits the reaction [Arsenic results in increased phosphorylation of MAPK1 protein] (PMID 21798276)
- U 0126 inhibits the reaction [Arsenic affects the localization of MAPK3 protein] (PMID 21798276)
- U 0126 inhibits the reaction [Arsenic results in increased phosphorylation of MAPK3 protein] (PMID 21798276)
